Caption: Scheme of JNK and CREB participation in the signaling pathways identified by us previously [,] and associated with ischemia–reperfusion and Semax action in the subcortical structures of the brain at 24 h after tMCAO. The network was constructed using the Cytoscape 3.7.0 program. The oval blocks at the nodes represent proteins. The gray rectangular boxes represent signaling pathways. The lines connecting the oval and rectangular blocks indicate the participation of the protein in the signaling pathway.
Paper: Brain Protein Expression Profile Confirms the Protective Effect of the ACTH(4–7)PGP Peptide (Semax) in a Rat Model of Cerebral Ischemia–Reperfusion. Olga Yu. Sudarkina, et al. Int J Mol Sci. 2021 Jun;22(12):6179. PMC8226508, F4
Pathway figure: Brain Protein Expression Profile Confirms the Protective Effect of the ACTH(4–7)PGP Peptide (Semax) in a Rat Model of Cerebral Ischemia–Reperfusion
